# References for The Polyglutamine Ion Channel (PG-IC) Family (TC 1.D.9)

Hirakura, Y., R. Azimov, R. Azimova and B.L. Kagan (2000). Polyglutamine-induced ion channels: a possible mechanism for the neurotoxicity of Huntington and other CAG repeat diseases. J. Neuro. Res. 60: 490-494.